GABPA: innate immunity interactions
Curated in InnateDB. Organism: Homo sapiens.

- APP interacts with GABPA (physical association). protein array, PMID 21832049
- Complex of 3 interactors (physical association; KIR3DL1 dna). unspecified method, PMID 16818466; electrophoretic mobility supershift assay, natural killer cell, acute lymphoblastic leukemia cell line, PMID 16818466
- Complex of 4 interactors (physical association; IL16 dna). anti bait coimmunoprecipitation, T cell, PMID 18097041
- Complex of 4 interactors (physical association; IL16 dna). electrophoretic mobility supershift assay, T cell, PMID 18097041
- Complex of 5 interactors (physical association; IL16 dna). chromatin immunoprecipitation assays, T cell, PMID 18097041
- EP300 interacts with GABPA (physical association). pull down, PMID 9990060; affinity chromatography technology, PMID 17304221
- GABPA interacts with EGR1 (physical association; GABPA dna). chromatin immunoprecipitation array, monocyte, peripheral blood, PMID 19374776
- GABPA interacts with FCER1G (physical association; FCER1G dna). electrophoretic mobility supershift assay, T cell, T-lymphocyte cell line, PMID 18378679; chromatin immunoprecipitation assay, T cell, T-lymphocyte cell line, PMID 18378679
- GABPA interacts with IL16 (physical association; IL16 dna). electrophoretic mobility supershift assay, PMID 9990060
- GABPA interacts with ITGAX (physical association). electrophoretic mobility supershift assay, monocyte, histiocytic lymphoma cell, PMID 9295016
- GABPA interacts with SKP2 (physical association). electrophoretic mobility supershift assay, PMID 12907639; chromatin immunoprecipitation assays, PMID 12907639
- GABPA physically interacts with CEBPB (physical interaction). pull down, PMID 15928042
- GABPA physically interacts with GABPA (physical interaction). pull down, PMID 15928042